Drug: Melperone hydrochloride
KEGG drug D08172
Also called: Buronil (TN)

Properties
Formula: C16H22FNO. HCl
Exact mass: 299.1452
Mol weight: 299.81

Efficacy
Neuroleptic

Targets
DRD2

Pathways of the targets
Neuroactive ligand-receptor interaction (hsa04080)
Dopaminergic synapse (hsa04728)

Class
Neuropsychiatric agent
DG03200  Antipsychotic agent
DG01940  Butyrophenone derivative

Classification
Anatomical Therapeutic Chemical (ATC) classification > N NERVOUS SYSTEM > N05 PSYCHOLEPTICS > N05A ANTIPSYCHOTICS > N05AD Butyrophenone derivatives > N05AD03 Melperone
Drug groups > Neuropsychiatric agent > DG03200  Antipsychotic agent > DG01940  Butyrophenone derivative > DG00887  Melperone
Target-based classification of drugs > G Protein-coupled receptors > Rhodopsin family > Dopamine > DRD2

Comment
Butyrophenone derivative
ATC code: N05AD03
Chemical structure group: DG00887

Cross-references
CAS: 1622-79-3
PubChem: 96024862
LigandBox: D08172
J-GLOBAL: J586.625A
